ethanol degradation IV

Organism: Homo sapiens
Source: HumanCyc 17.1

Reactions in order:
1. ethanol + hydrogen peroxide => 2 H2O + acetaldehyde (EC 1.11.1.6; RXN66-1)
   enzyme: 5,6-dihydroxyindole-2-carboxylic acid oxidase, encoded by TYRP1; located in membrane
   enzyme: alcohol peroxidase, encoded by CAT; evidence: experimental, PMID 10666617, 12872997. Note: Catalase is a bifunctional homotetrameric hemoprotein that: (i) detoxifies hydrogen peroxide by conversion to water and oxygen [PMID 11125071] and (ii) utilizes hydrogen peroxide to drive the oxidation of alcohols such as ethanol to their corresponding aldehydes [PMID 2372948, 6095974]. Alcohol oxidation is predominantly meditated by hepatic peroxisomal catalase while hydrogen peroxide detoxification is catalyzed by catalase expressed in other tissues such as human red blood cells [PMID 2743956]. Catalases from 16 different organisms spanning three phylogenic clades have been purified and characterized and exhibit a broad range of kinetic profiles [PMID 12054464]. cDNAs for human catalase have been isolated from the liver and expressed in E.coli using the pET15b vector. Expressed catalase activity exhibited a kinetic profile similar to that of other mammalian catalases [PMID 12872997]. The structure of human catalase has been determined at a variety of resolutions [PMID 10666617, 10656833, 11134921]. Acatalasemia is an autosomal recessive disease characterized by a lack of or major reduction of catalase activity. This molecular defect may manifest itself as Takahara's disease, a progressive oral gangrene [PMID 10460304]. A number of distinct mutations of the catalase gene result in acatalasemia [PMID 11500062].
2. H2O + NAD+ + acetaldehyde => acetate + 2 H+ + NADH (EC 1.2.1.3; RXN66-3)
   enzyme: acetaldehyde dehydrogenase, encoded by ALDH3A2; located in peroxisomal membrane. Note: Mutations in gene HS01061 encoding fatty aldehyde dehydrogenase are responsible for Sjogren-Larsson syndrome, a rare autosomal recessive neurocutaneous disorder characterized by mental retardation, spasticity and ichthyosis [PMID 10577908, 8528251, 7485163, 7894487]. This fatty aldehyde dehydrogenase was suggested to be involved in the α-oxidation of 3-methyl-branched fatty acids [PMID 9662422]. Later work identified this enzyme as being involved the breakdown of phytol. Fibroblasts derived from Sjogren Larsson syndrome patients were found to be defcient in the conversion of phytol to phytenate, suggesting the involvement of this enzyme in the conversion of phytol to phytenate via phytenal [PMID 15110319]. The gene encoding this enzyme is expressed in a variety of tissues, although the expression level in liver and skeletal muscle was higher than in other tissues [PMID 9070922]. Human cell lines expressing splice variants of the mouse enzyme were studied imunochemically. Variant FALDH-V was detected only in peroxisomal membranes. The remaining variants, including the predominant form FALDH-N, were detected in the endoplasmic reticulum. Metabolomics analysis showed that the FALDH-V variant is the key enzyme in the degradation of phytol and phytanate. However both variants were suggested to protect peroxisomes against oxidative stress [PMID 17510064]. See pathways phytol degradation, fatty acid α-oxidation II and fatty acid α-oxidation III.
   enzyme: acetaldehyde dehydrogenase, encoded by ALDH2; evidence: experimental, PMID 10631996. Note: Aldehyde dehydrogenases catalyze the pyridine nucleotide-dependent oxidation of aldehydes to acids [PMID 12616643]. Aldehyde dehydrogenase 2 (ALDH2) is a mitochondrial enzyme [PMID 3582651] that has relatively high affinity for acetaldehyde such that under physiological conditions it mediates essentially all hepatic acetaldehyde oxidation. The active enzyme is a homotetramer [PMID 12081471] and exhibits a relatively low Km for acetaldehyde (0.2 +/- 0.02 uM) [PMID 8155713]. By comparison, the liver cytosolic aldehyde dehydrogenase isoenzyme (ALDH-1) has a Km for acetaldehyde that is approximately three orders of magnitude greater [PMID 8155713]. ALDH2 is one of three distinct aldehyde dehydrogenase isolated from the human liver [PMID 3610592, 4065146]. Isoenzymes are differentiated based on electrophoretic mobility, kinetic properties, and subcellular localizations. The broader superfamily of human aldehyde dehydrogenases consists of at least 17 distinct enzymes differentiated on the basis of physical properties, tissue distribution, subcellular location, substrate specificity, and cofactor preference. The chromosomal locations and organization of all genes encoding members of this superfamily have been defined [PMID 12616643, 1306115]. A variant of the enzyme that results from a single nucleotide polymorphism (SNP) of the ALDH2 gene is found in approximately 50% of the Asian population [PMID 4015823]. The SNP is associated with phenotypic reduction of catalytic activity in both heterozygotes and homozygotes. This reduced activity is caused by a structural point mutation at amino acid position 487 resulting in substitution of Lys for Glu (E487K) [PMID 11398342]. Reduced ALDH2 activity results in higher acetaldehyde levels after alcohol intake and this is thought to contribute to the flushing and other vasomotor symptoms observed in some Asians after alcohol consumption [PMID 8903321]. The reduced catalytic activity of the variant enzyme results from an increased Km for NAD(+) and a decreased specific activity. Heterotetramers of human liver mitochondrial (class 2) aldehyde dehydrogenase have been expressed in Escherichia coli. Km for NAD of recombinant human enzyme increased more than 150-fold. Furthermore, heterotetrameric enzymes exhibited 16-18% of the activity of "wild type" enzyme whilst E487K homotetramers exhibited 8% of native enzyme activtiy, i.e., in heterotetramers composed of both subunit types, the variant subunit was dominant over the wild type [PMID 11009616, 8940116]. The structure of bovine mitochondrial aldehyde dehydrogenase 2 has been solved at 2.65A in its free form. The form complexed with NAD+ has also been solved (to 2.75A). The structure consists of three domains; a small three-stranded beta-sheet domain and two dinucleotide-binding domains. The beta sheet plays a role in subunit interactions [PMID 9195888, 12081471, 10631996]
3. acetate + coenzyme A + ATP <=> diphosphate + AMP + acetyl-CoA (EC 6.2.1.1; ACETATE--COA-LIGASE-RXN)
   enzyme: acetyl-coA synthetase, encoded by ACSS2; inhibited by acetoacetate (competitive), propanoate (competitive); located in cytosol; evidence: experimental, PMID 10843999. Note: acetyl-coA synthetase catalyzes the activation of acetate with coenzyme A for use in lipid synthesis and energy generation [PMID 12065293]. The gene encoding this protein has been cloned and expressed in human cells, and the enzyme was found to be a monomer. The recombinant enzyme produced acetyl-CoA from acetate in a reaction that required ATP [PMID 10843999].
   enzyme: Acetyl-coenzyme A synthetase 2-like, mitochondrial, encoded by ACSS1; located in mitochondrion
   enzyme: Acyl-CoA synthetase short-chain family member 3, mitochondrial, encoded by ACSS3; located in cytoplasm
   enzyme: Acetyl-coenzyme A synthetase, cytoplasmic, encoded by ACSS2; located in cytosol. Note: acetyl-coA synthetase catalyzes the activation of acetate with coenzyme A for use in lipid synthesis and energy generation [PMID 12065293]. The gene encoding this protein has been cloned and expressed in human cells, and the enzyme was found to be a monomer. The recombinant enzyme produced acetyl-CoA from acetate in a reaction that required ATP [PMID 10843999].

Genes (7): TYRP1, CAT, ALDH3A2, ALDH2, ACSS2, ACSS1, ACSS3

Identifier: PWY66-162
Pathway class: Ethanol Degradation
Evidence: computational, experimental

Summary:
This ethanol degradation pathway begins with conversion of ethanol to acetaldehyde by peroxisomal catalase. The resulting acetaldehyde passes from the peroxisome to the cytoplasm and into the mitochondrial compartment where it is converted to acetate (by mitochondrial aldehyde dehydrogenase). Should acetate be activated to acetyl-CoA within the liver, it would not be oxidized by the Krebs cycle because of the prevailing high ratio of NADH + H / NAD+ within the liver mitochondrial matrix. Consequently, acetate leaves the mitochondrial compartment and the hepatocyte to be metabolised by extra-hepatic tissues. Extrahepatic tissues take up acetate where it is converted to acetyl-CoA [PMID 11420176]. Four distinct human ethanol degradation pathways have been described - three oxidative pathways and one nonoxidative pathway. All oxidative pathways mediate the oxidation of ethanol to acetaldehye which is then oxidized to acetate for subsequent extra-hepatic activation to acetyl-CoA [PMID 11420176]. Oxidative pathways are differentiated based on the enzyme/mechanism by which ethanol is oxidized to acetaldehyde. The present pathway utilizes peroxisomal catalase with the other two oxidative pathways utilizing endoplasmic reticulum Microsomal Ethanol Oxidizing System (MEOS) and cytoplasmic alcohol dehydrogenase, respectively. MEOS is also known as Cytochrome P450 2E1.The nonoxidative pathway is less well characterized but produces fatty acid ethyl esters (FAEEs) as primary end products [PMID 12456329]. Oxidative and nonoxidative pathways have been demonstrated in a range of tissues including gastric, pancreatic, hepatic and lung. Inhibition of oxidative ethanol degradation pathways raises both hepatic and pancreatic FAEE levels demonstrating that oxidative and nonoxidative pathways are alternative metabolically linked pathways. Pancreatic ethanol metabolism occurs predominantly by the nonoxidative pathway but oxidative routes to acetaldehyde have also been demonstrated in the pancreas - the cytochrome P450 2E1 & alcohol dehydrogenase pathways [PMID 12870777]. Ethanol metabolism occurs predominantly in the liver and the resulting oxidative metabolite acetaldehyde is thought to play a role in alcohol induced liver injury. Additionally, there is now solid evidence that FAEEs also play a role in alcoholic pancreatitis [PMID 12065293]. Blood and organ levels of FAEEs are raised by ethanol consumption with the highest concentration observed in the pancreas. FAEE generation from ethanol is greater in the pancreas than in any other organ suggesting that the pancreatic pathway contributes to raised blood and organ FAEE levels [PMID 12065293]. Under conditions of acute ethanol consumption, the majority of ethanol is degraded by the hepatic oxidative pathways predominantly the alcohol dehydrogenase mediated pathway. However, under conditions of chronic ethanol consumption, hepatic MEOS activity and nonoxidative pathways are induced and quantitatively make a greater contribution to ethanol catabolism. The stimulatory effect of ethanol on Cytochrome P450 2E1 levels results in increased oxygen consumption, production of excess free radicals and increased metabolism of ethanol, vitamin A and testosterone - the chronic effects of which contribute to depletion of antioxidative activity. Antioxidative deficiency (glutathione, vitamin E, phosphatidylcholine) and excess free radicals are believed to subsequently contribute to the progression of alcoholic liver disease [PMID 12901271]. Polymorphic loci for genes encoding enzymes of ethanol degradation pathways have been identified and resulting variant isoenzymes characterized and found to exhibit distinct kinetic properties. Indeed, genetically determined differences in ethanol metabolism may, in part, account for the variability of individual susceptibility to the physical complications of alcohol abuse [PMID 3519419].
